Pathway figure: GABABR signaling model
Paper: Mechanisms of GABAB receptor enhancement of extrasynaptic GABAA receptor currents in cerebellar granule cells. Shailesh N. Khatri, et al. Sci Rep. 2019;9:16683. PMC6853962, Figure 6

Caption: GABABR signaling model. (A) Diagram of the signaling mechanism linking GABABR activation to enhancement of extrasynaptic GABAARs. (B) Chart indicating predicted changes at each step in the signaling pathway when GABABRs are activated (GABA) or inhibited (CGP).
